MNXR206381: reaction in the MetaNetX namespace

Reaction: PMF [side 1] + (R)-3-phenyllactate [side 1] = PMF [side 2] + (R)-3-phenyllactate [side 2]
Mass and charge balanced. Transport between compartments.
Compounds:
- PMF (MNXM01; mnx:PMF), H, charge 1, SMILES [H+]
- (R)-3-phenyllactate (MNXM726662; chebi:11009), C9H9O3, charge -1, SMILES O=C([O-])[C@H](O)CC1=CC=CC=C1

The same reaction in each source database:
- VMH PLACt2r: h [extracellular] + Phenyllactate [extracellular] => h [cytosol] + Phenyllactate [cytosol]
